Reaction catalysed:
- N(6)-carboxybiotinyl-L-lysyl-[protein] + acetyl-CoA = N(6)-biotinyl-L-lysyl-[protein] + malonyl-CoA
Rhea reactions: N(6)-carboxybiotinyl-L-lysyl-[protein] + acetyl-CoA = N(6)-biotinyl-L-lysyl-[protein] + malonyl-CoA (RHEA:54728)
Cofactors recorded on its proteins: Zn(2+) (440)
Pathways recorded on its proteins:
- Lipid metabolism; malonyl-CoA biosynthesis; malonyl-CoA from acetyl-CoA (974)
- Lipid metabolism; mycolic acid biosynthesis (6)
- Lipid metabolism; fatty acid biosynthesis (3)

- Legionella pneumophila (strain Corby): accA (A5IGC4)
- Legionella pneumophila (strain Lens): accA (Q5WYB5)
- Legionella pneumophila (strain Paris): accA (Q5X6W5)
- Legionella pneumophila subsp. pneumophila (strain Philadelphia 1 / ATCC 33152 / DSM 7513): accA (Q5ZXE6)
- Lemna minor (Common duckweed): accD (A9L9A5)
- Lepidium virginicum (Virginia pepperweed): accD (A4QLB5)
- Leuconostoc citreum (strain KM20): accD (B1MX91)
- Leuconostoc mesenteroides subsp. mesenteroides (strain ATCC 8293 / DSM 20343 / BCRC 11652 / CCM 1803 / JCM 6124 / NCDO 523 / NBRC 100496 / NCIMB 8023 / NCTC 12954 / NRRL B-1118 / 37Y): accD (Q03ZC9)
- Levilactobacillus brevis (strain ATCC 367 / BCRC 12310 / CIP 105137 / JCM 1170 / LMG 11437 / NCIMB 947 / NCTC 947) (Lactobacillus brevis): accD (Q03RW0)
- Liberibacter asiaticus (strain psy62): accD (C6XFZ0)
- Ligilactobacillus salivarius (strain UCC118) (Lactobacillus salivarius): accD (Q1WUR6)
- Limosilactobacillus fermentum (strain NBRC 3956 / LMG 18251) (Lactobacillus fermentum): accD (B2GAH2)
- Limosilactobacillus reuteri (strain DSM 20016) (Lactobacillus reuteri): accD (A5VK70)
- Limosilactobacillus reuteri subsp. reuteri (strain JCM 1112) (Lactobacillus reuteri): accD (B2G7K3)
- Liriodendron tulipifera (Tuliptree) (Tulip poplar): accD (Q0G9L0)
- Listeria innocua serovar 6a (strain ATCC BAA-680 / CLIP 11262): accA (Q92BE3), accD (Q92BE2)
- Listeria monocytogenes serotype 4a (strain HCC23): accA (B8DHH5), accD (B8DHH4)
- Listeria monocytogenes serotype 4b (strain CLIP80459): accA (C1KVL9), accD (C1KVM0)
- Listeria monocytogenes serotype 4b (strain F2365): accA (Q71Z95), accD (Q71Z94)
- Listeria monocytogenes serovar 1/2a (strain ATCC BAA-679 / EGD-e): accA (Q8Y6V9), accD (Q8Y6V8)
- Listeria welshimeri serovar 6b (strain ATCC 35897 / DSM 20650 / CCUG 15529 / CIP 8149 / NCTC 11857 / SLCC 5334 / V8): accA (A0AJ21), accD (A0AJ22)
- Lobularia maritima (Sweet alyssum) (Alyssum maritimum): accD (A4QLK3)
- Lotus japonicus (Lotus corniculatus var. japonicus): accD (Q9BBS1)
- Lysinibacillus sphaericus (strain C3-41): accD1 (B1HNE3), accD2 (B1HX17)
- Macrococcoides caseolyticum (strain JCSC5402) (Macrococcus caseolyticus): accD (B9E7A6)
- Mannheimia succiniciproducens (strain KCTC 0769BP / MBEL55E): accA (Q65UI5), accD (Q65TC9)
- Marchantia polymorpha (Common liverwort) (Marchantia aquatica): accD (P12217)
- Maricaulis maris (strain MCS10) (Caulobacter maris): accD (Q0ATK2)
- Marinobacter nauticus (strain ATCC 700491 / DSM 11845 / VT8) (Marinobacter aquaeolei): accA (A1TZ44), accD (A1U0X1)
- Marinomonas sp. (strain MWYL1): accA (A6VUT8), accD (A6VWY7)
- Mesorhizobium japonicum (strain LMG 29417 / CECT 9101 / MAFF 303099) (Mesorhizobium loti (strain MAFF 303099)): accA (Q98FX7), accD (Q98CN5)
- Methylacidiphilum infernorum (isolate V4) (Methylokorus infernorum (strain V4)): accD (B3DWQ9)
- Methylobacillus flagellatus (strain ATCC 51484 / DSM 6875 / VKM B-1610 / KT): accD (Q1H0M3)
- Methylobacterium nodulans (strain LMG 21967 / CNCM I-2342 / ORS 2060): accA (B8ID69), accD (B8IPW2)
- Methylobacterium radiotolerans (strain ATCC 27329 / DSM 1819 / JCM 2831 / NBRC 15690 / NCIMB 10815 / 0-1): accD (B1LSQ7)
- Methylobacterium sp. (strain 4-46): accA (B0UBU9), accD (B0UKV1)
- Methylocella silvestris (strain DSM 15510 / CIP 108128 / LMG 27833 / NCIMB 13906 / BL2): accD (B8ESN3)
- Methylococcus capsulatus (strain ATCC 33009 / NCIMB 11132 / Bath): accA (Q607F6), accD (Q604P5)
- Methylorubrum extorquens (strain ATCC 14718 / DSM 1338 / JCM 2805 / NCIMB 9133 / AM1) (Methylobacterium extorquens): accD (C5ASN5)
- Methylorubrum extorquens (strain CM4 / NCIMB 13688) (Methylobacterium extorquens): accD (B7KSK6)
- Methylorubrum extorquens (strain DSM 6343 / CIP 106787 / DM4) (Methylobacterium extorquens): accD (C7CMU4)
- Methylorubrum extorquens (strain PA1) (Methylobacterium extorquens): accD (A9VWE8)
- Methylorubrum populi (strain ATCC BAA-705 / NCIMB 13946 / BJ001) (Methylobacterium populi): accD (B1ZLY6)
- Microcystis aeruginosa (strain NIES-843 / IAM M-2473): accD (B0JI13)
- Morus indica (Mulberry): accD (Q09X08)
- Mycobacterium bovis (strain ATCC BAA-935 / AF2122/97): accD6 (P63408)
- Mycobacterium leprae (strain TN): accD5 (P53002)
- Mycobacterium tuberculosis (strain ATCC 25618 / H37Rv): accD5 (P9WQH7), accD6 (P9WQH5)
- Mycobacterium tuberculosis (strain CDC 1551 / Oshkosh): accD5 (P9WQH6), accD6 (P9WQH4)
- Nandina domestica (Heavenly bamboo): accD (Q09FV2)
- Nasturtium officinale (Watercress) (Rorippa nasturtium-aquaticum): accD (A4QLU2)
- Natranaerobius thermophilus (strain ATCC BAA-1301 / DSM 18059 / JW/NM-WN-LF): accD (B2A865)
- Neisseria gonorrhoeae (strain ATCC 700825 / FA 1090): accA (Q5F8F5)
- Neisseria gonorrhoeae (strain NCCP11945): accA (B4RLH9)
- Neisseria meningitidis serogroup A / serotype 4A (strain DSM 15465 / Z2491): accA (Q9JUF0)
- Neisseria meningitidis serogroup B (strain ATCC BAA-335 / MC58): accA1 (Q9JRV8)
- Neisseria meningitidis serogroup C (strain 053442): accA (A9LZ61)
- Neisseria meningitidis serogroup C / serotype 2a (strain ATCC 700532 / DSM 15464 / FAM18): accA (A1KTZ4)
- Nicotiana sylvestris (Wood tobacco) (South American tobacco): accD (Q3C1J3)
- Nicotiana tabacum (Common tobacco): accD (P12219)
- Nicotiana tomentosiformis (Tobacco): accD (Q33C25)
- Nitratiruptor sp. (strain SB155-2): accA (A6Q1S1)
- Nitrobacter hamburgensis (strain DSM 10229 / NCIMB 13809 / X14): accA (Q1QQX0), accD (Q1QS35)
- Nitrobacter winogradskyi (strain ATCC 25391 / DSM 10237 / CIP 104748 / NCIMB 11846 / Nb-255): accA (Q3SVN2), accD (Q3SWM0)
- Nitrosomonas europaea (strain ATCC 19718 / CIP 103999 / KCTC 2705 / NBRC 14298): accA (Q82VP5)
- Nitrosomonas eutropha (strain DSM 101675 / C91 / Nm57): accA (Q0ADH1)
- Nitrosospira multiformis (strain ATCC 25196 / NCIMB 11849 / C 71): accA (Q2Y814)
- Nostoc punctiforme (strain ATCC 29133 / PCC 73102): accA (B2J1L9), accD (B2IVE7)
- Nostoc sp. (strain PCC 7120 / SAG 25.82 / UTEX 2576): accA (Q8YLL3), accD (Q8YUI2)
- Novosphingobium aromaticivorans (strain ATCC 700278 / DSM 12444 / CCUG 56034 / CIP 105152 / NBRC 16084 / F199): accD (Q2G8S9)
- Nuphar advena (Common spatterdock) (Nuphar lutea subsp. advena): accD (A1XFW4)
- Nymphaea alba (White water-lily) (Castalia alba): accD (Q6EW70)
- Oceanobacillus iheyensis (strain DSM 14371 / CIP 107618 / JCM 11309 / KCTC 3954 / HTE831): accA (Q8EPD5), accD (Q8EPD4)
- Oenococcus oeni (strain ATCC BAA-331 / PSU-1): accD (Q04DN6)
- Oenothera elata subsp. hookeri (Hooker's evening primrose) (Oenothera hookeri): accD (Q9MTL3)
- Olimarabidopsis pumila (Dwarf rocket) (Arabidopsis griffithiana): accD (A4QJU2)
- Opitutus terrae (strain DSM 11246 / JCM 15787 / PB90-1): accD (B1ZVD6)
- Paenibacillus sp. (strain JDR-2): accD (C6D8C0)
- Panax ginseng (Korean ginseng): accD (Q68RZ7)
- Paraburkholderia phymatum (strain DSM 17167 / CIP 108236 / LMG 21445 / STM815) (Burkholderia phymatum): accA (B2JIR9), accD (B2JQF1)
- Paraburkholderia phytofirmans (strain DSM 17436 / LMG 22146 / PsJN) (Burkholderia phytofirmans): accA (B2SXP7)
- Paraburkholderia xenovorans (strain LB400): accA (Q13X62)
- Paracoccus denitrificans (strain Pd 1222): accA (A1B4I6)
- Parafrankia sp. (strain EAN1pec): accD (A8L4H3)
- Paramagnetospirillum magneticum (strain ATCC 700264 / AMB-1) (Magnetospirillum magneticum): accA (Q2VZG7)
- Parasynechococcus marenigrum (strain WH8102): accA (Q7U5H1), accD (Q7U836)
- Parvibaculum lavamentivorans (strain DS-1 / DSM 13023 / NCIMB 13966): accA (A7HTW0)
- Pasteurella multocida (strain Pm70): accA (Q9CNX9), accD (Q9CN12)
- Pectobacterium atrosepticum (strain SCRI 1043 / ATCC BAA-672) (Erwinia carotovora subsp. atroseptica): accA (Q6D8C7), accD (Q6D2N9)
- Pectobacterium carotovorum subsp. carotovorum (strain PC1): accA (C6DAJ9)
- Pediococcus pentosaceus (strain ATCC 25745 / CCUG 21536 / LMG 10740 / 183-1w): accD (Q03FV0)
- Pedobacter heparinus (strain ATCC 13125 / DSM 2366 / CIP 104194 / JCM 7457 / NBRC 12017 / NCIMB 9290 / NRRL B-14731 / HIM 762-3): accD (C6XT67)
- Pelagibacter ubique (strain HTCC1062): accA (Q4FNA6), accD (Q4FND1)
- Pelobacter propionicus (strain DSM 2379 / NBRC 103807 / OttBd1): accD (A1AN64)
- Pelodictyon phaeoclathratiforme (strain DSM 5477 / BU-1): accA (B4SG04), accD (B4SEP9)
- Pelotomaculum thermopropionicum (strain DSM 13744 / JCM 10971 / SI): accD (A5D014)
- Phalaenopsis aphrodite subsp. formosana (Moth orchid): accD (Q3BAN3)
- Phenylobacterium zucineum (strain HLK1): accA (B4RG38), accD (B4RCL2)
- Photobacterium profundum (strain SS9): accA (Q6LN40), accD (Q6LNU6)
- Photorhabdus laumondii subsp. laumondii (strain DSM 15139 / CIP 105565 / TT01) (Photorhabdus luminescens subsp. laumondii): accA (Q7N8N1), accD (Q7N2B5)
- Physcomitrium patens (Spreading-leaved earth moss) (Physcomitrella patens): accD (Q00761)
- Picea abies (Norway spruce) (Picea excelsa): accD (O47039)
- Picosynechococcus sp. (strain ATCC 27264 / PCC 7002 / PR-6) (Agmenellum quadruplicatum): accA (B1XK66), accD (B1XKV6)
- Pinus koraiensis (Korean pine): accD (Q85X25)
- Pinus thunbergii (Japanese black pine) (Pinus thunbergiana): accD (P52769)
- Piper cenocladum (Ant piper): accD (Q06GQ1)
- Pisum sativum (Garden pea) (Lathyrus oleraceus): ACCA (Q41008), accD (P18823)
- Platanus occidentalis (Sycamore) (American plane tree): accD (Q09G37)
- Polynucleobacter asymbioticus (strain DSM 18221 / CIP 109841 / QLW-P1DMWA-1) (Polynucleobacter necessarius subsp. asymbioticus): accA (A4SX64)
- Polynucleobacter necessarius subsp. necessarius (strain STIR1): accA (B1XUY6)
- Populus alba (White poplar): accD (Q14FE8)
- Populus trichocarpa (Western balsam poplar) (Populus balsamifera subsp. trichocarpa): accD (A4GYS0)
- Porphyra purpurea (Red seaweed) (Ulva purpurea): accA (P51371), accD (P51198)
- Prochlorococcus marinus (strain AS9601): accA (A2BQ15), accD (A2BQS1)
- Prochlorococcus marinus (strain MIT 9211): accA (A9BEF8), accD (A9BAP6)
- Prochlorococcus marinus (strain MIT 9215): accA (A8G3P9), accD (A8G4G3)
- Prochlorococcus marinus (strain MIT 9301): accA (A3PBQ8), accD (A3PCJ3)
- Prochlorococcus marinus (strain MIT 9303): accA (A2C7S3), accD (A2CAG3)
- Prochlorococcus marinus (strain MIT 9312): accA (Q31C00), accD (Q31B93)
- Prochlorococcus marinus (strain MIT 9313): accA (Q7V6D6), accD (Q7V839)
- Prochlorococcus marinus (strain MIT 9515): accA (A2BVJ6), accD (A2BW45)
- Prochlorococcus marinus (strain NATL1A): accA (A2C0Z2), accD (A2C1M1)
- Prochlorococcus marinus (strain NATL2A): accA (Q46GP3), accD (Q46LE5)
- Prochlorococcus marinus (strain SARG / CCMP1375 / SS120): accA (Q7VD49), accD (Q7VC83)
- Prochlorococcus marinus subsp. pastoris (strain CCMP1986 / NIES-2087 / MED4): accA (Q7V2E6), accD (Q7V1S1)
- Prosthecochloris aestuarii (strain DSM 271 / SK 413): accA (B4S4A3), accD (B4S459)
- Proteus mirabilis (strain HI4320): accD (B4EZF5)
- Protochlamydia amoebophila (strain UWE25): accA (Q6MC11), accD (Q6MEK6)
- Pseudoalteromonas atlantica (strain T6c / ATCC BAA-1087): accA (Q15WE7), accD (Q15VG1)
- Pseudoalteromonas translucida (strain TAC 125): accA (Q3IIX1), accD (Q3IF41)
- Pseudomonas aeruginosa (strain ATCC 15692 / DSM 22644 / CIP 104116 / JCM 14847 / LMG 12228 / 1C / PRS 101 / PAO1): accA (Q9HXZ2), accD (Q9HZA7)
- Pseudomonas aeruginosa (strain LESB58): accA (B7V7U9)
- Pseudomonas aeruginosa (strain UCBPP-PA14): accA (Q02RB1), accD (Q02PS5)
- Pseudomonas entomophila (strain DSM 28517 / CCUG 61470 / CECT 7985 / L48): accA (Q1I642), accD (Q1ICS2)
- Pseudomonas fluorescens (strain ATCC BAA-477 / NRRL B-23932 / Pf-5): accA (Q4KHG0), accD (Q4KEZ8)
- Pseudomonas fluorescens (strain Pf0-1): accA (Q3KH96), accD (Q3KF15)
- Pseudomonas fluorescens (strain SBW25): accA (C3K6H2)
- Pseudomonas paraeruginosa (strain DSM 24068 / PA7) (Pseudomonas aeruginosa (strain PA7)): accA (A6V1E9), accD (A6V2W2)
- Pseudomonas putida (strain ATCC 47054 / DSM 6125 / CFBP 8728 / NCIMB 11950 / KT2440): accA (Q88MG4), accD (Q88LD9)
- Pseudomonas putida (strain ATCC 700007 / DSM 6899 / JCM 31910 / BCRC 17059 / LMG 24140 / F1): accD (A5W6X9)
- Pseudomonas putida (strain GB-1): accD (B0KF95)
- Pseudomonas putida (strain W619): accD (B1J539)
- Pseudomonas savastanoi pv. phaseolicola (strain 1448A / Race 6) (Pseudomonas syringae pv. phaseolicola (strain 1448A / Race 6)): accA (Q48F75), accD (Q48L24)
- Pseudomonas syringae pv. syringae (strain B728a): accA (Q4ZWR2), accD (Q4ZVW0)
- Pseudomonas syringae pv. tomato (strain ATCC BAA-871 / DC3000): accA (Q886M7), accD (Q87YI2)
- Psychrobacter arcticus (strain DSM 17307 / VKM B-2377 / 273-4): accD (Q4FUL1)
- Psychrobacter cryohalolentis (strain ATCC BAA-1226 / DSM 17306 / VKM B-2378 / K5): accD (Q1QDK1)
- Psychrobacter sp. (strain PRwf-1): accD (A5WDG8)
- Pyropia yezoensis (Susabi-nori) (Porphyra yezoensis): accA (Q1XDB6), accD (Q1XDT9)
- Ralstonia nicotianae (strain ATCC BAA-1114 / GMI1000) (Ralstonia solanacearum): accA (Q8Y075)
- Ralstonia pickettii (strain 12J): accA (B2U9Q0)
- Ranunculus macranthus (Large buttercup): accD (A1XGP7)
- Rhizobium etli (strain ATCC 51251 / DSM 11541 / JCM 21823 / NBRC 15573 / CFN 42): accA (Q2K3L0), accD (Q2KE80)
- Rhizobium etli (strain CIAT 652): accA (B3PPF4), accD (B3PVV4)
- Rhizobium johnstonii (strain DSM 114642 / LMG 32736 / 3841) (Rhizobium leguminosarum bv. viciae): accA (Q1MB43), accD (Q1MND4)
- Rhizobium leguminosarum bv. trifolii (strain WSM1325): accD (C6B119)
- Rhizobium leguminosarum bv. trifolii (strain WSM2304): accA (B5ZSI8), accD (B5ZV72)
- Rhizobium meliloti (strain 1021) (Ensifer meliloti) (Sinorhizobium meliloti): accA (Q92ME2), accD (Q92TC7)
- Rhizobium rhizogenes (strain K84 / ATCC BAA-868) (Agrobacterium radiobacter): accA (B9JBU0), accD (B9JG45)
- Rhizorhabdus wittichii (strain DSM 6014 / CCUG 31198 / JCM 15750 / NBRC 105917 / EY 4224 / RW1) (Sphingomonas wittichii): accA (A5V3X0)
- Rhodopirellula baltica (strain DSM 10527 / NCIMB 13988 / SH1): accA (Q7TTY7), accD (Q7UHX0)
- Rhodopseudomonas palustris (strain ATCC BAA-98 / CGA009): accA (Q6NCG4), accD (Q6NDN4)
- Rhodopseudomonas palustris (strain BisA53): accA (Q07VD3), accD (Q07UG9)
- Rhodopseudomonas palustris (strain BisB18): accD (Q21CC1)
- Rhodopseudomonas palustris (strain BisB5): accD (Q13EQ0)
- Rhodopseudomonas palustris (strain HaA2): accA (Q2J2R7), accD (Q2J2G6)
- Rhodopseudomonas palustris (strain TIE-1): accD (B3Q607)
- Rhodospirillum centenum (strain ATCC 51521 / SW): accA (B6IUW3)
- Rippkaea orientalis (strain PCC 8801 / RF-1) (Cyanothece sp. (strain PCC 8801)): accA (B7JZP4)
- Roseiflexus castenholzii (strain DSM 13941 / HLO8): accD1 (A7NIE9), accD2 (A7NN57)
- Roseiflexus sp. (strain RS-1): accD1 (A5UQC0), accD2 (A5UY57)
- Roseobacter denitrificans (strain ATCC 33942 / OCh 114) (Erythrobacter sp. (strain OCh 114)) (Roseobacter denitrificans): accA (Q16BI0)
- Rubrobacter xylanophilus (strain DSM 9941 / JCM 11954 / NBRC 16129 / PRD-1): accA (Q1AU97), accD (Q1AU96)
- Ruegeria pomeroyi (strain ATCC 700808 / DSM 15171 / DSS-3) (Silicibacter pomeroyi): accA (Q5LME7)
- Ruminiclostridium cellulolyticum (strain ATCC 35319 / DSM 5812 / JCM 6584 / H10) (Clostridium cellulolyticum): accA (B8I942), accD (B8I941)
- Ruthia magnifica subsp. Calyptogena magnifica: accA (A1AVG1)
- Saccharophagus degradans (strain 2-40 / ATCC 43961 / DSM 17024): accA (Q21LR0)
- Saccharopolyspora erythraea (strain ATCC 11635 / DSM 40517 / JCM 4748 / NBRC 13426 / NCIMB 8594 / NRRL 2338): accD (A4F5Q5)
- Salinibacter ruber (strain DSM 13855 / M31): accD (Q2S3F0)
- Salinispora arenicola (strain CNS-205): accD (A8M4V8)
- Salinispora tropica (strain ATCC BAA-916 / DSM 44818 / JCM 13857 / NBRC 105044 / CNB-440): accD (A4X7V1)
- Salmonella agona (strain SL483): accA (B5F8U6), accD (B5EZQ0)
- Salmonella arizonae (strain ATCC BAA-731 / CDC346-86 / RSK2980): accA (A9MPH6), accD (A9MJ59)
- Salmonella choleraesuis (strain SC-B67): accA (Q57T23), accD (Q57LY8)
- Salmonella dublin (strain CT_02021853): accA (B5FJ32), accD (B5FPL0)
- Salmonella enteritidis PT4 (strain P125109): accA (B5R424), accD (B5R347)
- Salmonella gallinarum (strain 287/91 / NCTC 13346): accA (B5R5I8), accD (B5RCJ1)
- Salmonella heidelberg (strain SL476): accA (B4TK60), accD (B4TBN5)
- Salmonella newport (strain SL254): accA (B4SV14), accD (B4SZN8)
- Salmonella paratyphi A (strain AKU_12601): accA (B5BAP2), accD (B5BCI0)
- Salmonella paratyphi A (strain ATCC 9150 / SARB42): accA (Q5PD69), accD (Q5PCV4)
- Salmonella paratyphi B (strain ATCC BAA-1250 / SPB7): accA (A9N0T5), accD (A9N478)
- Salmonella paratyphi C (strain RKS4594): accA (C0Q6K8)
- Salmonella schwarzengrund (strain CVM19633): accA (B4TYE5), accD (B4TQA2)
- Salmonella typhi: accA (P0A1C4), accD (Q8XFJ5)
- Salmonella typhimurium (strain LT2 / SGSC1412 / ATCC 700720): accA (P0A1C3), accD (Q7CQ41)
- Serratia proteamaculans (strain 568): accA (A8GID0), accD (A8GH40)
- Shigella boydii serotype 18 (strain CDC 3083-94 / BS512): accA (B2U328), accD (B2TW98)
- Shigella boydii serotype 4 (strain Sb227): accA (Q325V5), accD (Q31YE2)
- Shigella dysenteriae serotype 1 (strain Sd197): accA (Q32JS4), accD (Q32DM0)
- Shigella flexneri: accA (P0ABD7), accD (Q83KA2)
- Shigella flexneri serotype 5b (strain 8401): accA (Q0T824), accD (Q0T2G9)
- Shigella sonnei (strain Ss046): accA (Q3Z5H3), accD (Q3YZP5)
- Shouchella clausii (strain KSM-K16) (Alkalihalobacillus clausii): accA (Q5WEF5), accD (Q5WEF4)
- Sinorhizobium fredii (strain NBRC 101917 / NGR234): accA (C3MHX3), accD (C3MBA1)
- Sinorhizobium medicae (strain WSM419) (Ensifer medicae): accA (A6UCL8), accD (A6UEI3)
- Sodalis glossinidius (strain morsitans): accA (Q2NRM3), accD (Q2NSI3)
- Solanum bulbocastanum (Ornamental nightshade): accD (Q2MIH8)
- Solanum lycopersicum (Tomato) (Lycopersicon esculentum): accD (Q2MI91)
- Solanum tuberosum (Potato): accD (Q2VEG8)
- Sorangium cellulosum (strain So ce56) (Polyangium cellulosum (strain So ce56)): accA (A9F596), accD (A9G853)
- Sphingopyxis alaskensis (strain DSM 13593 / LMG 18877 / RB2256) (Sphingomonas alaskensis): accA (Q1GS64)
- Spinacia oleracea (Spinach): accD (Q9M3L7)
- Staphylococcus aureus (strain COL): accA (Q5HF74), accD (Q5HF73)
- Staphylococcus aureus (strain JH1): accA (A6U2G6), accD (A6U2G7)
- Staphylococcus aureus (strain JH9): accA (A5ITM3), accD (A5ITM4)
- Staphylococcus aureus (strain MRSA252): accA (Q6GG07), accD (Q6GG06)
- Staphylococcus aureus (strain MSSA476): accA (Q6G8M7), accD (Q6G8M6)
- Staphylococcus aureus (strain MW2): accA (Q8NW60), accD (Q8NW59)
- Staphylococcus aureus (strain Mu3 / ATCC 700698): accA (A7X3C7), accD (A7X3C8)
- Staphylococcus aureus (strain Mu50 / ATCC 700699): accA (Q99TG3), accD (Q99TG2)
- Staphylococcus aureus (strain N315): accA (Q7A558), accD (Q7A557)
- Staphylococcus aureus (strain NCTC 8325 / PS 47): accA (Q2FXM7), accD (Q2FXM6)
- Staphylococcus aureus (strain Newman): accA (A6QHN4), accD (A6QHN5)
- Staphylococcus aureus (strain USA300 / TCH1516): accA (A8Z2L5), accD (A8Z2L6)
- Staphylococcus aureus (strain USA300): accA (Q2FG38), accD (Q2FG37)
- Staphylococcus aureus (strain bovine RF122 / ET3-1): accA (Q2YTE1), accD (Q2YTE0)
- Staphylococcus carnosus (strain TM300): accA (B9DN95), accD (B9DN96)
- Staphylococcus epidermidis (strain ATCC 12228 / FDA PCI 1200): accA (Q8CS67), accD (Q8CS66)
- Staphylococcus epidermidis (strain ATCC 35984 / DSM 28319 / BCRC 17069 / CCUG 31568 / BM 3577 / RP62A): accA (Q5HNK5), accD (Q5HNK4)
- Staphylococcus haemolyticus (strain JCSC1435): accA (Q4L741), accD (Q4L742)
- Staphylococcus saprophyticus subsp. saprophyticus (strain ATCC 15305 / DSM 20229 / NCIMB 8711 / NCTC 7292 / S-41): accA (Q49YC9), accD (Q49YD0)
- Stenotrophomonas maltophilia (strain K279a): accA (B2FHN1), accD (B2FNY8)
- Stenotrophomonas maltophilia (strain R551-3): accA (B4SQ06), accD (B4SQU5)
- Streptococcus dysgalactiae subsp. equisimilis (strain GGS_124): accD (C5WIT0)
- Streptococcus equi subsp. equi (strain 4047): accA (C0M857), accD (C0M856)
- Streptococcus equi subsp. zooepidemicus (strain H70): accA (C0ME08), accD (C0ME09)
- Streptococcus equi subsp. zooepidemicus (strain MGCS10565): accA (B4U1C2), accD (B4U1C1)
- Streptococcus gordonii (strain Challis / ATCC 35105 / BCRC 15272 / CH1 / DL1 / V288): accA (A8AYV4)
- Streptococcus mutans serotype c (strain NN2025): accD (C6SNX2)
- Streptococcus pneumoniae (strain 70585): accA (C1C5G4)
- Streptococcus pneumoniae (strain ATCC 700669 / Spain 23F-1): accA (B8ZLJ3)
- Streptococcus pneumoniae (strain ATCC BAA-255 / R6): accA (Q8DR13), accD (Q7CRB7)
- Streptococcus pneumoniae (strain CGSP14): accA (B2ILX2)
- Streptococcus pneumoniae (strain Hungary19A-6): accA (B1I9M1)
- Streptococcus pneumoniae (strain JJA): accA (C1CCJ2)
- Streptococcus pneumoniae (strain P1031): accA (C1CIS8)
- Streptococcus pneumoniae (strain Taiwan19F-14): accA (C1CPT7)
- Streptococcus pneumoniae serotype 19F (strain G54): accA (B5E1P0)
- Streptococcus pneumoniae serotype 2 (strain D39 / NCTC 7466): accA (Q04M48)
- Streptococcus pneumoniae serotype 4 (strain ATCC BAA-334 / TIGR4): accA (Q9FBB7), accD (P0CC08)
- Streptococcus pyogenes serotype M1: accD (Q99YE0)
- Streptococcus pyogenes serotype M12 (strain MGAS2096): accA (Q1JA98), accD (Q1JA97)
- Streptococcus pyogenes serotype M12 (strain MGAS9429): accA (Q1JKF0), accD (Q1JKE9)
- Streptococcus pyogenes serotype M18 (strain MGAS8232): accD (Q8NZN5)
- Streptococcus pyogenes serotype M2 (strain MGAS10270): accA (Q1JFE3), accD (Q1JFE2)
- Streptococcus pyogenes serotype M28 (strain MGAS6180): accD (Q48RS6)
- Streptococcus pyogenes serotype M3 (strain ATCC BAA-595 / MGAS315): accD (P0CZ44)
- Streptococcus pyogenes serotype M3 (strain SSI-1): accD (P0CZ45)
- Streptococcus pyogenes serotype M4 (strain MGAS10750): accA (Q1J593), accD (Q1J592)
- Streptococcus pyogenes serotype M49 (strain NZ131): accA (B5XHX5), accD (B5XHX6)
- Streptococcus pyogenes serotype M5 (strain Manfredo): accA (A2RCY0), accD (A2RCX9)
- Streptococcus pyogenes serotype M6 (strain ATCC BAA-946 / MGAS10394): accD (Q5XAE9)
- Streptococcus sanguinis (strain SK36): accA (A3CQ50), accD (A3CQ51)
- Streptococcus suis (strain 98HAH33): accD (A4W3M1)
- Streptococcus suis (strain BM407): accD (C6GWM7)
- Streptococcus suis (strain P1/7): accD (C5VZW3)
- Streptococcus suis (strain SC84): accD (C6GN01)
- Streptococcus thermophilus (strain ATCC BAA-250 / LMG 18311): accA (Q5M5R1), accD (Q5M5R2)
- Streptococcus thermophilus (strain ATCC BAA-491 / LMD-9): accA (Q03M45), accD (Q03M46)
- Streptococcus thermophilus (strain CNRZ 1066): accA (Q5M174), accD (Q5M175)
- Streptococcus uberis (strain ATCC BAA-854 / 0140J): accA (B9DVD9)
- Stutzerimonas stutzeri (strain A1501) (Pseudomonas stutzeri): accA (A4VJT7), accD (A4VKF5)
- Sulfurihydrogenibium sp. (strain YO3AOP1): accD (B2V5V9)
- Sulfurimonas denitrificans (strain ATCC 33889 / DSM 1251) (Thiomicrospira denitrificans (strain ATCC 33889 / DSM 1251)): accA (Q30Q46)
- Sulfurovum sp. (strain NBC37-1): accA (A6QC95)
- Synechococcus elongatus (strain ATCC 33912 / PCC 7942 / FACHB-805) (Anacystis nidulans R2): accA (Q54766), accD (Q54776)
- Synechococcus sp. (strain ATCC 27144 / PCC 6301 / SAUG 1402/1) (Anacystis nidulans): accA (Q5N625), accD (Q5N041)
- Synechococcus sp. (strain CC9311): accA (Q0I8N1), accD (Q0I9G1)
- Synechococcus sp. (strain CC9605): accA (Q3ALN0), accD (Q3AIH7)
- Synechococcus sp. (strain CC9902): accA (Q3AV54), accD (Q3AYR8)
- Synechococcus sp. (strain JA-2-3B'a(2-13)) (Cyanobacteria bacterium Yellowstone B-Prime): accD (Q2JIG8)
- Synechococcus sp. (strain JA-3-3Ab) (Cyanobacteria bacterium Yellowstone A-Prime): accD (Q2JSX0)
- Synechococcus sp. (strain RCC307): accD (A5GSN7)
- Synechococcus sp. (strain WH7803): accA (A5GJG7), accD (A5GKV9)
- Synechocystis sp. (strain ATCC 27184 / PCC 6803 / Kazusa): accA (P74638), accD (Q57417)
- Syntrophomonas wolfei subsp. wolfei (strain DSM 2245B / Goettingen): accA (Q0AVW1), accD (Q0AVW0)
- Syntrophotalea carbinolica (strain DSM 2380 / NBRC 103641 / GraBd1) (Pelobacter carbinolicus): accA (Q3A585), accD (Q3A6L1)
- Teredinibacter turnerae (strain ATCC 39867 / T7901): accA (C5BR01)
- Thermodesulfovibrio yellowstonii (strain ATCC 51303 / DSM 11347 / YP87): accA (B5YIK7)
- Thermosynechococcus vestitus (strain NIES-2133 / IAM M-273 / BP-1): accA (Q8DJB6)
- Thermus thermophilus (strain ATCC 27634 / DSM 579 / HB8): accA (Q5SHG3), accD (Q5SHG2)
- Thermus thermophilus (strain ATCC BAA-163 / DSM 7039 / HB27): accA (Q72HS8), accD (Q72HS7)
- Thioalkalivibrio sulfidiphilus (strain HL-EbGR7): accA (B8GQ68)
- Thiobacillus denitrificans (strain ATCC 25259 / T1): accA (Q3SL76)
- Tolumonas auensis (strain DSM 9187 / NBRC 110442 / TA 4): accA (C4L848)
- Treponema denticola (strain ATCC 35405 / DSM 14222 / CIP 103919 / JCM 8153 / KCTC 15104): accA (Q73Q55), accD (Q73Q54)
- Trichodesmium erythraeum (strain IMS101): accA (Q117H3), accD (Q111F1)
- Trichormus variabilis (strain ATCC 29413 / PCC 7937) (Anabaena variabilis): accA (Q3MA36), accD (Q3MGS5)
- Vesicomyosocius okutanii subsp. Calyptogena okutanii (strain HA): accA (A5CXS3)
- Vibrio atlanticus (strain LGP32) (Vibrio splendidus (strain Mel32)): accA (B7VIQ2)
- Vibrio campbellii (strain ATCC BAA-1116): accA (A7MXZ9), accD1 (A7MS74), accD2 (A7N581)
- Vibrio cholerae serotype O1 (strain ATCC 39315 / El Tor Inaba N16961): accA (Q9KPW8), accD (Q9KTA3)
- Vibrio cholerae serotype O1 (strain ATCC 39541 / Classical Ogawa 395 / O395): accA (A5F624), accD (A5F2T5)
- Vibrio cholerae serotype O1 (strain M66-2): accA (C3LPP8)
- Vibrio parahaemolyticus serotype O3:K6 (strain RIMD 2210633): accA (Q87MF3), accD1 (Q87MP2), accD2 (Q87I11)
- Vibrio vulnificus (strain CMCP6): accA (Q8DBE5), accD (Q8DB33)
- Vibrio vulnificus (strain YJ016): accA (Q7MIH6), accD (Q7MIU0)
- Vitis vinifera (Grape): accD (Q0ZJ11)
- Wigglesworthia glossinidia brevipalpis: accA (Q8D2H6), accD (Q8D2P4)
- Wolinella succinogenes (strain ATCC 29543 / DSM 1740 / CCUG 13145 / JCM 31913 / LMG 7466 / NCTC 11488 / FDC 602W) (Vibrio succinogenes): accA (Q7M9W3), accD (Q7MAM0)
- Xanthobacter versatilis: accA (A7ICM4), accD (A7IFZ8)
- Xanthomonas campestris pv. campestris (strain 8004): accA (Q4USP4), accD (Q4UWC9)
- Xanthomonas campestris pv. campestris (strain ATCC 33913 / DSM 3586 / NCPPB 528 / LMG 568 / P 25): accA (Q8PAW9), accD (Q8P7S1)
- Xanthomonas campestris pv. campestris (strain B100): accA (B0RW82), accD (B0RR87)
- Xanthomonas citri pv. citri (strain 306): accA (Q8PMM1), accD (Q8PJ30)
- Xanthomonas euvesicatoria pv. vesicatoria (strain 85-10) (Xanthomonas campestris pv. vesicatoria): accA (Q3BVM0), accD (Q3BRL8)
- Xanthomonas oryzae pv. oryzae (strain KACC10331 / KXO85): accA (Q5H1F6), accD (Q5GXR7)
- Xanthomonas oryzae pv. oryzae (strain MAFF 311018): accA (Q2P4C1), accD (Q2P0U4)
- Xanthomonas oryzae pv. oryzae (strain PXO99A): accA (B2SR15), accD (B2SVN4)
- Xylella fastidiosa (strain 9a5c): accA (Q9PGU5)
- Xylella fastidiosa (strain M12): accA (B0U1N1)
- Xylella fastidiosa (strain M23): accA (B2I6R7)
- Xylella fastidiosa (strain Temecula1 / ATCC 700964): accA (Q87EY1)
- Yersinia enterocolitica serotype O:8 / biotype 1B (strain NCTC 13174 / 8081): accA (A1JP64), accD (A1JL77)
- Yersinia pestis: accA (Q8ZH52), accD (Q0WDC3)
- Yersinia pestis (strain Pestoides F): accA (A4TL75), accD (A4TM62)
- Yersinia pestis bv. Antiqua (strain Angola): accA (A9R380), accD (A9R7U5)
- Yersinia pestis bv. Antiqua (strain Antiqua): accA (Q1CAL8), accD (Q1C680)
- Yersinia pestis bv. Antiqua (strain Nepal516): accA (Q1CFG3), accD (Q1CHM2)
- Yersinia pseudotuberculosis serotype I (strain IP32953): accA (Q667K5), accD (Q668X1)
- Yersinia pseudotuberculosis serotype IB (strain PB1/+): accA (B2JZ18), accD (B2K8H3)
- Yersinia pseudotuberculosis serotype O:1b (strain IP 31758): accA (A7FFI5), accD (A7FGM3)
- Yersinia pseudotuberculosis serotype O:3 (strain YPIII): accA (B1JQH6), accD (B1JGI4)
- Zymomonas mobilis subsp. mobilis (strain ATCC 31821 / ZM4 / CP4): accA (Q5NPY2)

This is EC 2.1.3.15, acetyl-CoA carboxytransferase.
Class: Transferases (EC 2.-.-.-) > Transferring one-carbon groups (EC 2.1.-.-) > Carboxy- and carbamoyltransferases (EC 2.1.3.-)
Comments:
- The enzyme catalyzes the transfer of a carboxyl group carried on a biotinylated biotin carboxyl carrier protein (BCCP) to acetyl-CoA, forming malonyl-CoA.
- In some organisms this activity is part of a multi-domain polypeptide that includes the carrier protein and EC 6.3.4.14 (see EC 6.4.1.2).
- Some enzymes can also carboxylate propanonyl-CoA and butanoyl-CoA (Cf. EC 6.4.1.3). (part 2 of 2)
